Organism: Homo sapiens
Source: UniProt tissue, tissue

Members (2):
CALHM1, CALHM3

Category: Circumvallate taste bud cells